Left side:
- dodecanoyl-CoA [lauroyl-CoA(4−)]: CHEBI:57375; formula C33H54N7O17P3S, charge -4; SMILES CCCCCCCCCCCC(=O)SCCNC(=O)CCNC(=O)[C@H](O)C(C)(C)COP(=O)([O-])OP(=O)([O-])OC[C@H]1O[C@@H](n2cnc3c(N)ncnc32)[C@H](O)[C@@H]1OP(=O)([O-])[O-]
- H2O [water]: CHEBI:15377; formula H2O, charge 0; SMILES O
Right side:
- dodecanoate: CHEBI:18262; formula C12H23O2, charge -1; SMILES CCCCCCCCCCCC(=O)[O-]
- CoA [coenzyme A(4−)]: CHEBI:57287; formula C21H32N7O16P3S, charge -4; SMILES CC(C)(COP(=O)([O-])OP(=O)([O-])OC[C@H]1O[C@@H](n2cnc3c(N)ncnc32)[C@H](O)[C@@H]1OP(=O)([O-])[O-])[C@@H](O)C(=O)NCCC(=O)NCCS
- H(+) [hydron]: CHEBI:15378; formula H, charge 1; SMILES [H+]
Reaction SMILES (left to right): CCCCCCCCCCCC(=O)SCCNC(=O)CCNC(=O)[C@H](O)C(C)(C)COP(=O)([O-])OP(=O)([O-])OC[C@H]1O[C@@H](N2C=NC3=C2N=CN=C3N)[C@H](O)[C@@H]1OP(=O)([O-])[O-].[H]O[H]>>CCCCCCCCCCCC(=O)[O-].CC(C)(COP(=O)([O-])OP(=O)([O-])OC[C@H]1O[C@@H](N2C=NC3=C2N=CN=C3N)[C@H](O)[C@@H]1OP(=O)([O-])[O-])[C@@H](O)C(=O)NCCC(=O)NCCS.[H+]
Status: approved, chemically balanced.

Enzymes curated in Swiss-Prot (46 proteins, 12 organisms):
- Arabidopsis thaliana (Mouse-ear cress): ACH2, Acyl-CoA hydrolase 2 (F4HU51; physiological direction left-to-right; experimental; PMID:14660652)
- Escherichia coli (strain K12): tesA, Thioesterase 1/protease 1/lysophospholipase L1 (P0ADA1; physiological direction left-to-right; experimental; PMID:16515533); tesB, Acyl-CoA thioesterase 2 (P0AGG2; physiological direction left-to-right; experimental; PMID:18702504, PMID:20547355, PMID:24271180)
- Homo sapiens (Human): ACOT7, Cytosolic acyl coenzyme A thioester hydrolase (O00154; physiological direction left-to-right; curator inference; PMID:10578051); ACOT8, Acyl-coenzyme A thioesterase 8 (O14734; physiological direction left-to-right; experimental; PMID:9153233); ACAA2, 3-ketoacyl-CoA thiolase, mitochondrial (P42765; physiological direction left-to-right; experimental; PMID:25478839); ACOT2, Acyl-coenzyme A thioesterase 2, mitochondrial (P49753; physiological direction left-to-right; experimental; PMID:16940157); BAAT, Bile acid-CoA:amino acid N-acyltransferase (Q14032; physiological direction left-to-right; experimental; PMID:12810727); THEM4, Acyl-coenzyme A thioesterase THEM4 (Q5T1C6; physiological direction left-to-right; experimental; PMID:19453107); MBLAC2, Acyl-coenzyme A thioesterase MBLAC2 (Q68D91; physiological direction left-to-right; experimental; PMID:33219126); ACOT1, Acyl-coenzyme A thioesterase 1 (Q86TX2; physiological direction left-to-right; experimental; PMID:16940157); ACOT4, Peroxisomal succinyl-coenzyme A thioesterase (Q8N9L9; physiological direction left-to-right; experimental; PMID:16940157); ACOT11, Acyl-coenzyme A thioesterase 11 (Q8WXI4; physiological direction left-to-right; experimental; PMID:22897136); ACOT13, Acyl-coenzyme A thioesterase 13 (Q9NPJ3; physiological direction left-to-right; experimental; PMID:19170545); OLAH, S-acyl fatty acid synthase thioesterase, medium chain (Q9NV23; physiological direction left-to-right; by similarity)
- Mus musculus (Mouse): Acot1, Acyl-coenzyme A thioesterase 1 (O55137; physiological direction left-to-right; experimental; PMID:11694534); Acot8, Acyl-coenzyme A thioesterase 8 (P58137; physiological direction left-to-right; experimental; PMID:11673457); Them4, Acyl-coenzyme A thioesterase THEM4 (Q3UUI3; physiological direction left-to-right; by similarity); Acot5, Acyl-coenzyme A thioesterase 5 (Q6Q2Z6; physiological direction left-to-right; experimental; PMID:15007068, PMID:16940157); Mblac2, Acyl-coenzyme A thioesterase MBLAC2 (Q8BL86; physiological direction left-to-right; by similarity); Acaa2, 3-ketoacyl-CoA thiolase, mitochondrial (Q8BWT1; physiological direction left-to-right; by similarity); Olah, S-acyl fatty acid synthase thioesterase, medium chain (Q8R197; physiological direction left-to-right; by similarity); Acot11, Acyl-coenzyme A thioesterase 11 (Q8VHQ9; physiological direction left-to-right; by similarity); Acot7, Cytosolic acyl coenzyme A thioester hydrolase (Q91V12; physiological direction left-to-right; by similarity); Baat, Bile acid-CoA:amino acid N-acyltransferase (Q91X34; physiological direction left-to-right; by similarity); Acot13, Acyl-coenzyme A thioesterase 13 (Q9CQR4; physiological direction left-to-right; experimental; PMID:19405909); Acot3, Acyl-coenzyme A thioesterase 3 (Q9QYR7; physiological direction left-to-right; experimental; PMID:15007068, PMID:16940157); Acot2, Acyl-coenzyme A thioesterase 2, mitochondrial (Q9QYR9; physiological direction left-to-right; by similarity)
- Mycobacterium tuberculosis (strain ATCC 25618 / H37Rv): fcoT, (2E)-enoyl-[ACP] glycyltransferase (P9WM67; experimental; PMID:17524985)
- Rattus norvegicus (Rat): Acot2, Acyl-coenzyme A thioesterase 2, mitochondrial (O55171; physiological direction left-to-right; experimental; PMID:7744868); Acot1, Acyl-coenzyme A thioesterase 1 (O88267; physiological direction left-to-right; experimental; PMID:7906114); Olah, S-acyl fatty acid synthase thioesterase, medium chain (P08635; physiological direction left-to-right; experimental; PMID:8446599); Acaa2, 3-ketoacyl-CoA thiolase, mitochondrial (P13437; physiological direction left-to-right; experimental; PMID:16476568); Them4, Acyl-coenzyme A thioesterase THEM4 (Q566R0; physiological direction left-to-right; by similarity); Baat, Bile acid-CoA:amino acid N-acyltransferase (Q63276; physiological direction left-to-right; by similarity); Acot7, Cytosolic acyl coenzyme A thioester hydrolase (Q64559; physiological direction left-to-right; experimental; PMID:7906114); Acot8, Acyl-coenzyme A thioesterase 8 (Q8VHK0; physiological direction left-to-right; experimental; PMID:11785945)
- Bos taurus (Bovine): THEM4, Acyl-coenzyme A thioesterase THEM4 (A1A4L1; physiological direction left-to-right; by similarity); MBLAC2, Acyl-coenzyme A thioesterase MBLAC2 (A5PJT0; physiological direction left-to-right; by similarity); ACAA2, 3-ketoacyl-CoA thiolase, mitochondrial (Q3T0R7; physiological direction left-to-right; by similarity)
- Escherichia coli O157:H7: tesB, Acyl-CoA thioesterase 2 (P0AGG3; physiological direction left-to-right; by similarity)
- Escherichia coli O6:H1 (strain CFT073 / ATCC 700928 / UPEC): tesA, Thioesterase 1/protease 1/lysophospholipase L1 (P0ADA2; physiological direction left-to-right; by similarity)
- Gallus gallus (Chicken): MBLAC2, Acyl-coenzyme A thioesterase MBLAC2 (Q5F336; physiological direction left-to-right; by similarity)
- Pongo abelii (Sumatran orangutan) (Pongo pygmaeus abelii): ACOT13, Acyl-coenzyme A thioesterase 13 (Q5R833; physiological direction left-to-right; by similarity); ACAA2, 3-ketoacyl-CoA thiolase, mitochondrial (Q5RES5; physiological direction left-to-right; by similarity)
- Xenopus laevis (African clawed frog): them4, Acyl-coenzyme A thioesterase THEM4 (Q6GLK2; physiological direction left-to-right; by similarity)

Literature: PMID:22897136, PMID:16940157, PMID:16515533, PMID:18702504, PMID:11673457, PMID:12810727, PMID:24271180, PMID:9163348, PMID:20547355, PMID:7906114, PMID:11785945, PMID:19453107, PMID:8446599, PMID:17524985

These participants make up RHEA:30135: dodecanoyl-CoA + H2O = dodecanoate + CoA + H(+)
Gene Ontology function: GO:0052815 medium-chain fatty acyl-CoA hydrolase activity
Cross-references: MetaCyc RXN-9627
Specific form of: a medium-chain fatty acyl-CoA + H2O = a medium-chain fatty acid + CoA + H(+) (RHEA:68184)
